7-methyl-5-(1-((3-(trifluoromethyl)phenyl)acetyl)-2,3-dihydro-1H-indol-5-yl)-7H-pyrrolo(2,3-d)pyrimidin-4-amine
Homo sapiens, Comparative Toxicogenomics Database, MeSH C576403

7-methyl-5-(1-((3-(trifluoromethyl)phenyl)acetyl)-2,3-dihydro-1H-indol-5-yl)-7H-pyrrolo(2,3-d)pyrimidin-4-amine results in decreased expression of protein:
- ATF4, BAX, DDIT3, HSPA5 (PMID 39023307)

7-methyl-5-(1-((3-(trifluoromethyl)phenyl)acetyl)-2,3-dihydro-1H-indol-5-yl)-7H-pyrrolo(2,3-d)pyrimidin-4-amine results in increased expression of protein:
- BCL2 (PMID 39023307)

Interactions in context:
- 7-methyl-5-(1-((3-(trifluoromethyl)phenyl)acetyl)-2,3-dihydro-1H-indol-5-yl)-7H-pyrrolo(2,3-d)pyrimidin-4-amine inhibits the reaction [[Cadmium Chloride results in increased abundance of Cadmium] which results in increased expression of ATF4 protein] (PMID 37300854)
- 7-methyl-5-(1-((3-(trifluoromethyl)phenyl)acetyl)-2,3-dihydro-1H-indol-5-yl)-7H-pyrrolo(2,3-d)pyrimidin-4-amine inhibits the reaction [Polymyxin B results in increased expression of ATF4 protein] (PMID 39023307)
- 7-methyl-5-(1-((3-(trifluoromethyl)phenyl)acetyl)-2,3-dihydro-1H-indol-5-yl)-7H-pyrrolo(2,3-d)pyrimidin-4-amine inhibits the reaction [trimethyloxamine results in increased expression of ATF4 mRNA] (PMID 39153559)
- 7-methyl-5-(1-((3-(trifluoromethyl)phenyl)acetyl)-2,3-dihydro-1H-indol-5-yl)-7H-pyrrolo(2,3-d)pyrimidin-4-amine inhibits the reaction [trimethyloxamine results in increased expression of ATF4 protein] (PMID 39153559)
- 7-methyl-5-(1-((3-(trifluoromethyl)phenyl)acetyl)-2,3-dihydro-1H-indol-5-yl)-7H-pyrrolo(2,3-d)pyrimidin-4-amine inhibits the reaction [Polymyxin B results in increased expression of BAX protein] (PMID 39023307)
- 7-methyl-5-(1-((3-(trifluoromethyl)phenyl)acetyl)-2,3-dihydro-1H-indol-5-yl)-7H-pyrrolo(2,3-d)pyrimidin-4-amine inhibits the reaction [trimethyloxamine results in increased expression of BAX protein] (PMID 39153559)
- 7-methyl-5-(1-((3-(trifluoromethyl)phenyl)acetyl)-2,3-dihydro-1H-indol-5-yl)-7H-pyrrolo(2,3-d)pyrimidin-4-amine inhibits the reaction [Polymyxin B results in decreased expression of BCL2 protein] (PMID 39023307)
- 7-methyl-5-(1-((3-(trifluoromethyl)phenyl)acetyl)-2,3-dihydro-1H-indol-5-yl)-7H-pyrrolo(2,3-d)pyrimidin-4-amine inhibits the reaction [[Cadmium Chloride results in increased abundance of Cadmium] which results in increased expression of CASP1 mRNA] (PMID 37300869)
- 7-methyl-5-(1-((3-(trifluoromethyl)phenyl)acetyl)-2,3-dihydro-1H-indol-5-yl)-7H-pyrrolo(2,3-d)pyrimidin-4-amine inhibits the reaction [[Cadmium Chloride results in increased abundance of Cadmium] which results in increased cleavage of CASP12 protein] (PMID 37300854)
- 7-methyl-5-(1-((3-(trifluoromethyl)phenyl)acetyl)-2,3-dihydro-1H-indol-5-yl)-7H-pyrrolo(2,3-d)pyrimidin-4-amine inhibits the reaction [Polymyxin B results in increased expression of and results in increased cleavage of CASP12 protein] (PMID 39023307)
- 7-methyl-5-(1-((3-(trifluoromethyl)phenyl)acetyl)-2,3-dihydro-1H-indol-5-yl)-7H-pyrrolo(2,3-d)pyrimidin-4-amine results in decreased expression of and results in decreased cleavage of CASP12 protein (PMID 39023307)
- 7-methyl-5-(1-((3-(trifluoromethyl)phenyl)acetyl)-2,3-dihydro-1H-indol-5-yl)-7H-pyrrolo(2,3-d)pyrimidin-4-amine inhibits the reaction [Niclosamide results in increased cleavage of CASP3 protein] (PMID 26917416)
- 7-methyl-5-(1-((3-(trifluoromethyl)phenyl)acetyl)-2,3-dihydro-1H-indol-5-yl)-7H-pyrrolo(2,3-d)pyrimidin-4-amine inhibits the reaction [Polymyxin B results in increased expression of and results in increased cleavage of CASP3 protein] (PMID 39023307)
- 7-methyl-5-(1-((3-(trifluoromethyl)phenyl)acetyl)-2,3-dihydro-1H-indol-5-yl)-7H-pyrrolo(2,3-d)pyrimidin-4-amine inhibits the reaction [trimethyloxamine results in increased expression of CASP3 protein] (PMID 39153559)
- 7-methyl-5-(1-((3-(trifluoromethyl)phenyl)acetyl)-2,3-dihydro-1H-indol-5-yl)-7H-pyrrolo(2,3-d)pyrimidin-4-amine results in decreased expression of and results in decreased cleavage of CASP3 protein (PMID 39023307)
- 7-methyl-5-(1-((3-(trifluoromethyl)phenyl)acetyl)-2,3-dihydro-1H-indol-5-yl)-7H-pyrrolo(2,3-d)pyrimidin-4-amine inhibits the reaction [[Cadmium Chloride results in increased abundance of Cadmium] which results in increased expression of DDIT3 protein] (PMID 37300854)
- 7-methyl-5-(1-((3-(trifluoromethyl)phenyl)acetyl)-2,3-dihydro-1H-indol-5-yl)-7H-pyrrolo(2,3-d)pyrimidin-4-amine inhibits the reaction [Polymyxin B results in increased expression of DDIT3 protein] (PMID 39023307)
- 7-methyl-5-(1-((3-(trifluoromethyl)phenyl)acetyl)-2,3-dihydro-1H-indol-5-yl)-7H-pyrrolo(2,3-d)pyrimidin-4-amine inhibits the reaction [sodium arsenite results in increased expression of DDIT3 protein] (PMID 32506763)
- 7-methyl-5-(1-((3-(trifluoromethyl)phenyl)acetyl)-2,3-dihydro-1H-indol-5-yl)-7H-pyrrolo(2,3-d)pyrimidin-4-amine inhibits the reaction [trimethyloxamine results in increased expression of DDIT3 mRNA] (PMID 39153559)
- 7-methyl-5-(1-((3-(trifluoromethyl)phenyl)acetyl)-2,3-dihydro-1H-indol-5-yl)-7H-pyrrolo(2,3-d)pyrimidin-4-amine inhibits the reaction [trimethyloxamine results in increased expression of DDIT3 protein] (PMID 39153559)
- 7-methyl-5-(1-((3-(trifluoromethyl)phenyl)acetyl)-2,3-dihydro-1H-indol-5-yl)-7H-pyrrolo(2,3-d)pyrimidin-4-amine inhibits the reaction [[Cadmium Chloride results in increased abundance of Cadmium] which results in increased expression of EIF2AK3 mRNA] (PMID 37300869)
- 7-methyl-5-(1-((3-(trifluoromethyl)phenyl)acetyl)-2,3-dihydro-1H-indol-5-yl)-7H-pyrrolo(2,3-d)pyrimidin-4-amine inhibits the reaction [[Cadmium Chloride results in increased abundance of Cadmium] which results in increased phosphorylation of EIF2AK3 protein] (PMID 37300854, 37300869)
- 7-methyl-5-(1-((3-(trifluoromethyl)phenyl)acetyl)-2,3-dihydro-1H-indol-5-yl)-7H-pyrrolo(2,3-d)pyrimidin-4-amine inhibits the reaction [Polymyxin B results in increased expression of and results in increased phosphorylation of EIF2AK3 protein] (PMID 39023307)
- 7-methyl-5-(1-((3-(trifluoromethyl)phenyl)acetyl)-2,3-dihydro-1H-indol-5-yl)-7H-pyrrolo(2,3-d)pyrimidin-4-amine inhibits the reaction [trimethyloxamine results in increased phosphorylation of EIF2AK3 protein] (PMID 39153559)
- 7-methyl-5-(1-((3-(trifluoromethyl)phenyl)acetyl)-2,3-dihydro-1H-indol-5-yl)-7H-pyrrolo(2,3-d)pyrimidin-4-amine results in decreased expression of and results in decreased phosphorylation of EIF2AK3 protein (PMID 39023307)
- 7-methyl-5-(1-((3-(trifluoromethyl)phenyl)acetyl)-2,3-dihydro-1H-indol-5-yl)-7H-pyrrolo(2,3-d)pyrimidin-4-amine inhibits the reaction [Arsenic Trioxide results in increased phosphorylation of EIF2S1 protein] (PMID 34560123)
- 7-methyl-5-(1-((3-(trifluoromethyl)phenyl)acetyl)-2,3-dihydro-1H-indol-5-yl)-7H-pyrrolo(2,3-d)pyrimidin-4-amine inhibits the reaction [Polymyxin B results in increased expression of and results in increased phosphorylation of EIF2S1 protein] (PMID 39023307)
- 7-methyl-5-(1-((3-(trifluoromethyl)phenyl)acetyl)-2,3-dihydro-1H-indol-5-yl)-7H-pyrrolo(2,3-d)pyrimidin-4-amine results in decreased expression of and results in decreased phosphorylation of EIF2S1 protein (PMID 39023307)
- 7-methyl-5-(1-((3-(trifluoromethyl)phenyl)acetyl)-2,3-dihydro-1H-indol-5-yl)-7H-pyrrolo(2,3-d)pyrimidin-4-amine inhibits the reaction [Polymyxin B results in increased expression of HSPA5 protein] (PMID 39023307)
- 7-methyl-5-(1-((3-(trifluoromethyl)phenyl)acetyl)-2,3-dihydro-1H-indol-5-yl)-7H-pyrrolo(2,3-d)pyrimidin-4-amine inhibits the reaction [[Cadmium Chloride results in increased abundance of Cadmium] which results in increased expression of IL18 mRNA] (PMID 37300869)
- 7-methyl-5-(1-((3-(trifluoromethyl)phenyl)acetyl)-2,3-dihydro-1H-indol-5-yl)-7H-pyrrolo(2,3-d)pyrimidin-4-amine inhibits the reaction [[Cadmium Chloride results in increased abundance of Cadmium] which results in increased expression of IL1B mRNA] (PMID 37300869)
- 7-methyl-5-(1-((3-(trifluoromethyl)phenyl)acetyl)-2,3-dihydro-1H-indol-5-yl)-7H-pyrrolo(2,3-d)pyrimidin-4-amine inhibits the reaction [[Cadmium Chloride results in increased abundance of Cadmium] which results in increased expression of NLRP3 mRNA] (PMID 37300869)
- 7-methyl-5-(1-((3-(trifluoromethyl)phenyl)acetyl)-2,3-dihydro-1H-indol-5-yl)-7H-pyrrolo(2,3-d)pyrimidin-4-amine inhibits the reaction [[Cadmium Chloride results in increased abundance of Cadmium] which results in increased expression of NLRP3 protein] (PMID 37300869)
- 7-methyl-5-(1-((3-(trifluoromethyl)phenyl)acetyl)-2,3-dihydro-1H-indol-5-yl)-7H-pyrrolo(2,3-d)pyrimidin-4-amine inhibits the reaction [sodium arsenite results in increased expression of TNFRSF10B protein] (PMID 32506763)
- 7-methyl-5-(1-((3-(trifluoromethyl)phenyl)acetyl)-2,3-dihydro-1H-indol-5-yl)-7H-pyrrolo(2,3-d)pyrimidin-4-amine inhibits the reaction [[Cadmium Chloride results in increased abundance of Cadmium] which results in increased expression of TXNIP mRNA] (PMID 37300869)
- 7-methyl-5-(1-((3-(trifluoromethyl)phenyl)acetyl)-2,3-dihydro-1H-indol-5-yl)-7H-pyrrolo(2,3-d)pyrimidin-4-amine inhibits the reaction [[Cadmium Chloride results in increased abundance of Cadmium] which results in increased expression of TXNIP protein] (PMID 37300869)

Effects on cell and tissue processes:
- 7-methyl-5-(1-((3-(trifluoromethyl)phenyl)acetyl)-2,3-dihydro-1H-indol-5-yl)-7H-pyrrolo(2,3-d)pyrimidin-4-amine inhibits the reaction [[Cadmium Chloride results in increased abundance of Cadmium] which results in increased apoptotic process], in Hep G2 Cells (PMID 37300854)
- 7-methyl-5-(1-((3-(trifluoromethyl)phenyl)acetyl)-2,3-dihydro-1H-indol-5-yl)-7H-pyrrolo(2,3-d)pyrimidin-4-amine inhibits the reaction [Niclosamide results in increased apoptotic process], in Hep G2 Cells (PMID 26917416)
- 7-methyl-5-(1-((3-(trifluoromethyl)phenyl)acetyl)-2,3-dihydro-1H-indol-5-yl)-7H-pyrrolo(2,3-d)pyrimidin-4-amine inhibits the reaction [Niclosamide results in increased apoptotic process], in Hepatocytes, Cell Line, Tumor (PMID 26917416)
- 7-methyl-5-(1-((3-(trifluoromethyl)phenyl)acetyl)-2,3-dihydro-1H-indol-5-yl)-7H-pyrrolo(2,3-d)pyrimidin-4-amine inhibits the reaction [fumonisin B1 results in increased cell death], in Stomach, Epithelial Cells, Cell Line (PMID 31891755)
- 7-methyl-5-(1-((3-(trifluoromethyl)phenyl)acetyl)-2,3-dihydro-1H-indol-5-yl)-7H-pyrrolo(2,3-d)pyrimidin-4-amine inhibits the reaction [Niclosamide results in decreased cell population proliferation], in Hep G2 Cells (PMID 26917416)
- 7-methyl-5-(1-((3-(trifluoromethyl)phenyl)acetyl)-2,3-dihydro-1H-indol-5-yl)-7H-pyrrolo(2,3-d)pyrimidin-4-amine inhibits the reaction [Niclosamide results in decreased cell population proliferation], in Hepatocytes, Cell Line, Tumor (PMID 26917416)
- 7-methyl-5-(1-((3-(trifluoromethyl)phenyl)acetyl)-2,3-dihydro-1H-indol-5-yl)-7H-pyrrolo(2,3-d)pyrimidin-4-amine inhibits the reaction [[[Cadmium Chloride results in increased abundance of Cadmium] which affects cellular calcium ion homeostasis] which results in increased abundance of Calcium], in Hep G2 Cells, Intracellular Space (PMID 37300854)
- 7-methyl-5-(1-((3-(trifluoromethyl)phenyl)acetyl)-2,3-dihydro-1H-indol-5-yl)-7H-pyrrolo(2,3-d)pyrimidin-4-amine inhibits the reaction [[Cadmium Chloride results in increased abundance of Cadmium] which results in decreased cellular metabolic process], in Neurons, Cell Line, Tumor (PMID 37300869)
- 7-methyl-5-(1-((3-(trifluoromethyl)phenyl)acetyl)-2,3-dihydro-1H-indol-5-yl)-7H-pyrrolo(2,3-d)pyrimidin-4-amine inhibits the reaction [fumonisin B1 results in decreased cellular metabolic process], in Stomach, Epithelial Cells, Cell Line (PMID 31891755)
- 7-methyl-5-(1-((3-(trifluoromethyl)phenyl)acetyl)-2,3-dihydro-1H-indol-5-yl)-7H-pyrrolo(2,3-d)pyrimidin-4-amine inhibits the reaction [[Cadmium Chloride results in increased abundance of Cadmium] which results in increased negative regulation of endoplasmic reticulum calcium ion concentration], in Hep G2 Cells, Endoplasmic Reticulum (PMID 37300854)
- 7-methyl-5-(1-((3-(trifluoromethyl)phenyl)acetyl)-2,3-dihydro-1H-indol-5-yl)-7H-pyrrolo(2,3-d)pyrimidin-4-amine inhibits the reaction [[Cadmium Chloride results in increased abundance of Cadmium] which results in increased pyroptosis], in Neurons, Cell Line, Tumor (PMID 37300869)
- 7-methyl-5-(1-((3-(trifluoromethyl)phenyl)acetyl)-2,3-dihydro-1H-indol-5-yl)-7H-pyrrolo(2,3-d)pyrimidin-4-amine affects regulation of mitochondrial membrane potential, in Kidney, Cell Line, Transformed, Mitochondria (PMID 39023307)
- 7-methyl-5-(1-((3-(trifluoromethyl)phenyl)acetyl)-2,3-dihydro-1H-indol-5-yl)-7H-pyrrolo(2,3-d)pyrimidin-4-amine inhibits the reaction [Polymyxin B affects regulation of mitochondrial membrane potential], in Kidney, Cell Line, Transformed, Mitochondria (PMID 39023307)
- 7-methyl-5-(1-((3-(trifluoromethyl)phenyl)acetyl)-2,3-dihydro-1H-indol-5-yl)-7H-pyrrolo(2,3-d)pyrimidin-4-amine inhibits the reaction [[trimethyloxamine affects triglyceride metabolic process] which results in increased abundance of Triglycerides], in Hep G2 Cells (PMID 39153559)
